MNXR114582: 6'''-deamino-6'''-hydroxyparomomycin-II:oxygen 6'''-oxidoreductase

Reaction: H2O2 + 6'''-Deamino-6'''-oxoparomomycin II = O2 + 6'''-Deamino-6'''-hydroxyparomomycin II
Mass and charge balanced.
Compounds:
- H2O2 (MNXM732620; chebi:16240), H2O2, charge 0, SMILES [H]OO[H]
- 6'''-Deamino-6'''-oxoparomomycin II (MNXM97416; chebi:190279), C23H42N4O15, charge 0, SMILES N[C@H]1[C@@H](O[C@H]2[C@@H](O)[C@H](O[C@@H]3[C@@H](O)[C@H](N)C[C@H](N)[C@H]3O[C@H]3O[C@H](CO)[C@@H](O)[C@H](O)[C@H]3N)O[C@@H]2CO)O[C@H](C=O)[C@@H](O)[C@@H]1O
- O2 (MNXM735438; chebi:15379), O2, charge 0, SMILES O=O
- 6'''-Deamino-6'''-hydroxyparomomycin II (MNXM97415; chebi:190275), C23H44N4O15, charge 0, SMILES N[C@H]1[C@@H](O[C@H]2[C@H](O[C@@H]3O[C@H](CO)[C@@H](O[C@H]4O[C@H](CO)[C@@H](O)[C@H](O)[C@H]4N)[C@H]3O)[C@@H](O)[C@H](N)C[C@@H]2N)O[C@H](CO)[C@@H](O)[C@@H]1O
EC numbers: 1.1.3; 1.1.3.-

The same reaction in each source database:
- KEGG R11284 (6'''-deamino-6'''-hydroxyparomomycin-II:oxygen 6'''-oxidoreductase): 6'''-Deamino-6'''-hydroxyparomomycin II + Oxygen <=> 6'''-Deamino-6'''-oxoparomomycin II + Hydrogen peroxide
- MetaCyc RXN-13211: 6'''-hydroxyparomomycin + dioxygen => 6'''-oxoparomomycin + hydrogen peroxide
- ModelSEED rxn23471 (6'''-hydroxyparomomycin oxidase; RXN-13211.c): O2 + 6'''-hydroxyparomomycin = H2O2 + 6'''-oxoparomomycin
